L-histidine biosynthesis in Staphylococcus aureus (strain MSSA476)

Class: Amino-acid biosynthesis

Sub-pathway: L-histidine from 5-phospho-alpha-D-ribose 1-diphosphate
Step 1 of 9: ATP phosphoribosyltransferase, gene hisG (SAS2564), UniProt Q6G5Z6, EC 2.4.2.17
  1-(5-phospho-beta-D-ribosyl)-ATP + diphosphate = 5-phospho-alpha-D-ribose 1-diphosphate + ATP [RHEA:18473]
  Location: Cytoplasm
  Evidence for the pathway: by sequence model
Step 1 of 9: ATP phosphoribosyltransferase regulatory subunit, gene hisZ (SAS2565), UniProt Q6G5Z5
  Location: Cytoplasm
  Function: Required for the first step of histidine biosynthesis. May allow the feedback regulation of ATP phosphoribosyltransferase activity by histidine.
  Evidence for the pathway: by sequence model
Step 2 of 9: Histidine biosynthesis bifunctional protein HisIE, gene hisI (SAS2557), UniProt Q6G603, EC 3.5.4.19, 3.6.1.31
  1-(5-phospho-beta-D-ribosyl)-ATP + H2O = 1-(5-phospho-beta-D-ribosyl)-5'-AMP + diphosphate + H(+) [RHEA:22828]
  1-(5-phospho-beta-D-ribosyl)-5'-AMP + H2O = 1-(5-phospho-beta-D-ribosyl)-5-[(5-phospho-beta-D-ribosylamino)methylideneamino]imidazole-4-carboxamide [RHEA:20049]
  Location: Cytoplasm
Step 3 of 9: Histidine biosynthesis bifunctional protein HisIE, gene hisI (SAS2557), UniProt Q6G603, EC 3.5.4.19, 3.6.1.31
  1-(5-phospho-beta-D-ribosyl)-ATP + H2O = 1-(5-phospho-beta-D-ribosyl)-5'-AMP + diphosphate + H(+) [RHEA:22828]
  1-(5-phospho-beta-D-ribosyl)-5'-AMP + H2O = 1-(5-phospho-beta-D-ribosyl)-5-[(5-phospho-beta-D-ribosylamino)methylideneamino]imidazole-4-carboxamide [RHEA:20049]
  Location: Cytoplasm
Step 4 of 9: 1-(5-phosphoribosyl)-5-[(5-phosphoribosylamino)methylideneamino] imidazole-4-carboxamide isomerase, gene hisA (SAS2559), UniProt Q6G601, EC 5.3.1.16
  1-(5-phospho-beta-D-ribosyl)-5-[(5-phospho-beta-D-ribosylamino)methylideneamino]imidazole-4-carboxamide = 5-[(5-phospho-1-deoxy-D-ribulos-1-ylimino)methylamino]-1-(5-phospho-beta-D-ribosyl)imidazole-4-carboxamide [RHEA:15469]
  Location: Cytoplasm
  Evidence for the pathway: by sequence model
Step 5 of 9: Imidazole glycerol phosphate synthase subunit HisF, gene hisF (SAS2558), UniProt Q6G602, EC 4.3.2.10
  5-[(5-phospho-1-deoxy-D-ribulos-1-ylimino)methylamino]-1-(5-phospho-beta-D-ribosyl)imidazole-4-carboxamide + L-glutamine = D-erythro-1-(imidazol-4-yl)glycerol 3-phosphate + 5-amino-1-(5-phospho-beta-D-ribosyl)imidazole-4-carboxamide + L-glutamate + H(+) [RHEA:24793]
  Location: Cytoplasm
  Function: IGPS catalyzes the conversion of PRFAR and glutamine to IGP, AICAR and glutamate. The HisF subunit catalyzes the cyclization activity that produces IGP and AICAR from PRFAR using the ammonia provided by the HisH subunit.
  Evidence for the pathway: by sequence model
Step 5 of 9: Imidazole glycerol phosphate synthase subunit HisH, gene hisH (SAS2560), UniProt Q6G600, EC 4.3.2.10, 3.5.1.2
  5-[(5-phospho-1-deoxy-D-ribulos-1-ylimino)methylamino]-1-(5-phospho-beta-D-ribosyl)imidazole-4-carboxamide + L-glutamine = D-erythro-1-(imidazol-4-yl)glycerol 3-phosphate + 5-amino-1-(5-phospho-beta-D-ribosyl)imidazole-4-carboxamide + L-glutamate + H(+) [RHEA:24793]
  L-glutamine + H2O = L-glutamate + NH4(+) [RHEA:15889]
  Location: Cytoplasm
  Function: IGPS catalyzes the conversion of PRFAR and glutamine to IGP, AICAR and glutamate. The HisH subunit catalyzes the hydrolysis of glutamine to glutamate and ammonia as part of the synthesis of IGP and AICAR. The resulting ammonia molecule is channeled to the active site of HisF.
  Evidence for the pathway: by sequence model
Step 6 of 9: Imidazoleglycerol-phosphate dehydratase, gene hisB (SAS2561), UniProt Q6G5Z9, EC 4.2.1.19
  D-erythro-1-(imidazol-4-yl)glycerol 3-phosphate = 3-(imidazol-4-yl)-2-oxopropyl phosphate + H2O [RHEA:11040]
  Location: Cytoplasm
  Evidence for the pathway: by sequence model
Step 7 of 9: Histidinol-phosphate aminotransferase, gene hisC (SAS0689), UniProt Q6GBA6, EC 2.6.1.9
  L-histidinol phosphate + 2-oxoglutarate = 3-(imidazol-4-yl)-2-oxopropyl phosphate + L-glutamate [RHEA:23744]
  Cofactors: pyridoxal 5'-phosphate
  Evidence for the pathway: by sequence model
Step 9 of 9: Histidinol dehydrogenase, gene hisD (SAS2563), UniProt Q6G5Z7, EC 1.1.1.23
  L-histidinol + 2 NAD(+) + H2O = L-histidine + 2 NADH + 3 H(+) [RHEA:20641]
  Cofactors: Zn(2+)
  Function: Catalyzes the sequential NAD-dependent oxidations of L-histidinol to L-histidinaldehyde and then to L-histidine.
  Evidence for the pathway: by sequence model
